Enzyme class EC 5.2.1.-: Isomerases > Cis-trans-isomerases > Cis-trans isomerases

Members:

- EC 5.2.1.1: maleate isomerase. maleate = fumarate
- EC 5.2.1.2: maleylacetoacetate isomerase. 4-maleylacetoacetate = 4-fumarylacetoacetate
- EC 5.2.1.3: Deleted entry
- EC 5.2.1.4: maleylpyruvate isomerase. 3-maleylpyruvate = 3-fumarylpyruvate
- EC 5.2.1.5: linoleate isomerase. (9Z,12Z)-octadecadienoate = (9Z,11E)-octadecadienoate
- EC 5.2.1.6: furylfuramide isomerase. (E)-2-(2-furyl)-3-(5-nitro-2-furyl)acrylamide = (Z)-2-(2-furyl)-3-(5-nitro-2-furyl)acrylamide
- EC 5.2.1.7: Transferred entry: 3.1.1.64 (retinoid isomerohydrolase)
- EC 5.2.1.8: peptidylprolyl isomerase. [protein]-peptidylproline (omega=180) = [protein]-peptidylproline (omega=0)
- EC 5.2.1.9: farnesol 2-isomerase. (2E,6E)-farnesol = (2Z,6E)-farnesol
- EC 5.2.1.10: 2-chloro-4-carboxymethylenebut-2-en-1,4-olide isomerase. cis-2-chloro-4-carboxymethylenebut-2-en-1,4-olide = trans-2-chloro-4-carboxymethylenebut-2-en-1,4-olide
- EC 5.2.1.11: Deleted entry
- EC 5.2.1.12: zeta-carotene isomerase. 9,9',15-tri-cis-zeta-carotene = 9,9'-di-cis-zeta-carotene
- EC 5.2.1.13: prolycopene isomerase. 7,7',9,9'-tetra-cis-lycopene = all-trans-lycopene
- EC 5.2.1.14: beta-carotene isomerase. all-trans-beta-carotene = 9-cis-beta-carotene
